Peptidoglycan biosynthesis in Brucella canis (strain ATCC 23365 / NCTC 10854 / RM-666)

Class: Cell wall biogenesis

Member: Phospho-N-acetylmuramoyl-pentapeptide-transferase, gene mraY (BCAN_A1467), UniProt A9M693, EC 2.7.8.13
  UDP-N-acetyl-alpha-D-muramoyl-L-alanyl-gamma-D-glutamyl-meso-2,6-diaminopimeloyl-D-alanyl-D-alanine + di-trans,octa-cis-undecaprenyl phosphate = di-trans,octa-cis-undecaprenyl diphospho-N-acetyl-alpha-D-muramoyl-L-alanyl-D-glutamyl-meso-2,6-diaminopimeloyl-D-alanyl-D-alanine + UMP [RHEA:28386]
  Cofactors: Mg(2+)
  Location: Cell inner membrane; Multi-pass membrane protein
  Function: Catalyzes the initial step of the lipid cycle reactions in the biosynthesis of the cell wall peptidoglycan: transfers peptidoglycan precursor phospho-MurNAc-pentapeptide from UDP-MurNAc-pentapeptide onto the lipid carrier undecaprenyl phosphate, yielding undecaprenyl-pyrophosphoryl-MurNAc-pentapeptide, known as lipid I.
  Evidence for the pathway: by sequence model
Member: UDP-N-acetylglucosamine 1-carboxyvinyltransferase, gene murA (BCAN_A0258), UniProt A9M7U1, EC 2.5.1.7
  phosphoenolpyruvate + UDP-N-acetyl-alpha-D-glucosamine = UDP-N-acetyl-3-O-(1-carboxyvinyl)-alpha-D-glucosamine + phosphate [RHEA:18681]
  Location: Cytoplasm
  Function: Cell wall formation. Adds enolpyruvyl to UDP-N-acetylglucosamine.
  Evidence for the pathway: by sequence model
Member: UDP-N-acetylenolpyruvoylglucosamine reductase, gene murB (BCAN_A1462), UniProt A9M688, EC 1.3.1.98
  UDP-N-acetyl-alpha-D-muramate + NADP(+) = UDP-N-acetyl-3-O-(1-carboxyvinyl)-alpha-D-glucosamine + NADPH + H(+) [RHEA:12248]
  Cofactors: FAD
  Location: Cytoplasm
  Evidence for the pathway: by sequence model
Member: UDP-N-acetylmuramate--L-alanine ligase, gene murC (BCAN_A1463), UniProt A9M689, EC 6.3.2.8
  UDP-N-acetyl-alpha-D-muramate + L-alanine + ATP = UDP-N-acetyl-alpha-D-muramoyl-L-alanine + ADP + phosphate + H(+) [RHEA:23372]
  Location: Cytoplasm
  Evidence for the pathway: by sequence model
Member: UDP-N-acetylglucosamine--N-acetylmuramyl-(pentapeptide) pyrophosphoryl-undecaprenol N-acetylglucosamine transferase, gene murG (BCAN_A1464), UniProt A9M690, EC 2.4.1.227
  di-trans,octa-cis-undecaprenyl diphospho-N-acetyl-alpha-D-muramoyl-L-alanyl-D-glutamyl-meso-2,6-diaminopimeloyl-D-alanyl-D-alanine + UDP-N-acetyl-alpha-D-glucosamine = di-trans,octa-cis-undecaprenyl diphospho-[N-acetyl-alpha-D-glucosaminyl-(1->4)]-N-acetyl-alpha-D-muramoyl-L-alanyl-D-glutamyl-meso-2,6-diaminopimeloyl-D-alanyl-D-alanine + UDP + H(+) [RHEA:31227]
  Location: Cell inner membrane; Peripheral membrane protein; Cytoplasmic side
  Evidence for the pathway: by sequence model
Member: Glutamate racemase, gene murI (BCAN_A1217), UniProt A9M5L1, EC 5.1.1.3
  L-glutamate = D-glutamate [RHEA:12813]
  Function: Provides the (R)-glutamate required for cell wall biosynthesis.
  Evidence for the pathway: by sequence model
